Organism: not recorded
EC: 5.1.3.3

Function
Converts alpha-aldose to the beta-anomer.

Reactions catalysed
α-D-Glucose <=> β-D-Glucose

Enzyme or complex: Aldose 1-epimerase (C01B4.6, UniProt G5ECR6)